A compound

## Properties
* Formula: C35H60N7O17P3S
* Exact mass: 975.2979
* Mol weight: 975.88

## Reactions
* Tetradecanoyl-CoA + NADH + Oxygen + H+ <=> this compound + NAD+ + 2 H2O (R05322)
* Tetradecanoyl-CoA + NADPH + H+ + Oxygen <=> this compound + NADP+ + 2 H2O (R07217)

## Classification
* Lipids > FA  Fatty acyls > FA07 Fatty esters > FA0705 Fatty acyl CoAs

The compound described above: (Z)-11-Tetradecenoyl-CoA
KEGG compound C06737
Also called: (11Z)-Tetradecenoyl-CoA

## Cross-references
* PubChem: 8959
* ChEBI: 15461
* LIPIDMAPS: LMFA07050395
* NIKKAJI: J2.763.876G
